Automatic matches of the figure's words to Drosophila melanogaster gene names (unchecked): Drice, depl, dsb, p53, grim, hid, Dark
Automatic matches of the figure's words to Homo sapiens gene names (unchecked): ATM, SSB, ATR
Automatic matches of the figure's words to Mus musculus gene names (unchecked): Dep1, Atm, Ssb, Atr

Caption: Irradiation-induced cell migration (ICM). (A) In wild-type cells, irradiation activates the apoptotic pathway in response to DNA damage. (B) In caspase-compromised, e.g., drice-/- dcp1-/- cells, irradiation induces ICM. (C) In cells with sublethal levels of DrICE and Dcp1, the ICM is suppressed. (D) DNA damage, in the form of double-strand break (DSB) or single-strand break (SSB), is induced by radiation. DSBs and SSBs activate p53-dependent cell cycle arrest or, if the damage cannot be repaired, apoptosis, which is mediated by the kinase ATM or ATR. The kinase ATR, but not ATM, is required for ICM. Activation of executioner caspases, DrICE and Dcp-1, to a sublethal level inhibits ICM.
Paper: The Duality of Caspases in Cancer, as Told through the Fly. Caitlin Hounsell, et al. Int J Mol Sci. 2021 Aug;22(16):8927. PMC8396359, F4
Pathway figure: Duality of Caspases in Cancer, as Told through the Fly
